Organism: Salmonella enteritidis PT4 (strain P125109)

Member: Phosphomethylpyrimidine synthase, gene thiC (SEN3950), UniProt B5QYE9, EC 4.1.99.17
  5-amino-1-(5-phospho-beta-D-ribosyl)imidazole + S-adenosyl-L-methionine = 4-amino-2-methyl-5-(phosphooxymethyl)pyrimidine + CO + 5'-deoxyadenosine + formate + L-methionine + 3 H(+) [RHEA:24840]
  Cofactors: [4Fe-4S] cluster
  Evidence for the pathway: by sequence model
Member: Thiazole synthase, gene thiG (SEN3946), UniProt B5QYE5, EC 2.8.1.10
  [ThiS sulfur-carrier protein]-C-terminal-Gly-aminoethanethioate + 2-iminoacetate + 1-deoxy-D-xylulose 5-phosphate = [ThiS sulfur-carrier protein]-C-terminal Gly-Gly + 2-[(2R,5Z)-2-carboxy-4-methylthiazol-5(2H)-ylidene]ethyl phosphate + 2 H2O + H(+) [RHEA:26297]
  Location: Cytoplasm
  Function: Catalyzes the rearrangement of 1-deoxy-D-xylulose 5-phosphate (DXP) to produce the thiazole phosphate moiety of thiamine. Sulfur is provided by the thiocarboxylate moiety of the carrier protein ThiS. In vitro, sulfur can be provided by H(2)S.
  Evidence for the pathway: by sequence model
Member: tRNA sulfurtransferase, gene thiI (SEN0407), UniProt B5QTH3, EC 2.8.1.4
  [ThiI sulfur-carrier protein]-S-sulfanyl-L-cysteine + a uridine in tRNA + 2 reduced [2Fe-2S]-[ferredoxin] + ATP + H(+) = [ThiI sulfur-carrier protein]-L-cysteine + a 4-thiouridine in tRNA + 2 oxidized [2Fe-2S]-[ferredoxin] + AMP + diphosphate [RHEA:24176]
  [ThiS sulfur-carrier protein]-C-terminal Gly-Gly-AMP + S-sulfanyl-L-cysteinyl-[cysteine desulfurase] + AH2 = [ThiS sulfur-carrier protein]-C-terminal-Gly-aminoethanethioate + L-cysteinyl-[cysteine desulfurase] + A + AMP + 2 H(+) [RHEA:43340]
  Location: Cytoplasm
  Function: Catalyzes the ATP-dependent transfer of a sulfur to tRNA to produce 4-thiouridine in position 8 of tRNAs, which functions as a near-UV photosensor. Also catalyzes the transfer of sulfur to the sulfur carrier protein ThiS, forming ThiS-thiocarboxylate. This is a step in the synthesis of thiazole, in the thiamine biosynthesis pathway. The sulfur is donated as persulfide by IscS.
  Evidence for the pathway: by sequence model

Sub-pathway: 4-methyl-5-(2-phosphoethyl)-thiazole from 5-(2-hydroxyethyl)-4-methylthiazole
Step 1 of 1: Hydroxyethylthiazole kinase, gene thiM (SEN2143), UniProt B5R0D9, EC 2.7.1.50
  5-(2-hydroxyethyl)-4-methylthiazole + ATP = 4-methyl-5-(2-phosphooxyethyl)-thiazole + ADP + H(+) [RHEA:24212]
  Cofactors: Mg(2+)
  Evidence for the pathway: by sequence model

Sub-pathway: thiamine phosphate from 4-amino-2-methyl-5-diphosphomethylpyrimidine and 4-methyl-5-(2-phosphoethyl)-thiazole
Step 1 of 1: Thiamine-phosphate synthase, gene thiE (SEN3949), UniProt B5QYE8, EC 2.5.1.3
  2-[(2R,5Z)-2-carboxy-4-methylthiazol-5(2H)-ylidene]ethyl phosphate + 4-amino-2-methyl-5-(diphosphooxymethyl)pyrimidine + 2 H(+) = thiamine phosphate + CO2 + diphosphate [RHEA:47844]
  2-(2-carboxy-4-methylthiazol-5-yl)ethyl phosphate + 4-amino-2-methyl-5-(diphosphooxymethyl)pyrimidine + 2 H(+) = thiamine phosphate + CO2 + diphosphate [RHEA:47848]
  4-methyl-5-(2-phosphooxyethyl)-thiazole + 4-amino-2-methyl-5-(diphosphooxymethyl)pyrimidine + H(+) = thiamine phosphate + diphosphate [RHEA:22328]
  Cofactors: Mg(2+)
  Evidence for the pathway: by sequence model

Sub-pathway: thiamine phosphate from thiamine
Step 1 of 1: Thiamine kinase, gene thiK (SEN1841), UniProt B5QXC8, EC 2.7.1.89
  thiamine + ATP => thiamine phosphate + ADP + H(+) [RHEA:12012]
  Function: Catalyzes the ATP-dependent phosphorylation of thiamine to thiamine phosphate. Is involved in thiamine salvage.
  Evidence for the pathway: by sequence model

Pathway: thiamine diphosphate biosynthesis (cofactor biosynthesis) in Salmonella enteritidis PT4 (strain P125109).
